A glycan

[Properties]
- Composition: (Man)2 (acyl)2 (Ino-P)1

[Pathways]
- Lipoarabinomannan (LAM) biosynthesis (map00571)
- Tuberculosis (map05152)

This glycan is Tetraacylated phosphatidyl-myo-inositol dimannoside.
KEGG glycan G13109
Also called: Ac2PIM2; (Man)2 (acyl)2 (Ino-P)1

[References]
- Nigou J et al. Lipoarabinomannans: from structure to biosynthesis. Biochimie 85:153-66 (2003) PMID:12765785
